EC 1.3.1.37: cis-2-enoyl-CoA reductase (NADPH) (BRENDA)
Synonyms: cis-2-enoyl-coenzyme A reductase, NADPH-dependent cis-enoyl-CoA reductase, reductase, cis-2-enoyl coenzyme A

Mizugaki, M.; Unuma, T.; Nishimaki, T.; Shiraishi, T.; Kawaguchi, A.; Saito, K.; Okuda, S.; Yamanaka, H. Studies on the the metabolism of unsaturated fatty acids. VI. Stereochemical studies of the reaction catalyzed by cis-2-enoyl-coenzyme A reductase of escherichia coli (1982), Chem. Pharm. Bull., 30, 2155-2160.
Organisms: Escherichia coli
Reaction and mechanism: acyl-CoA + NADP+ = cis-2,3-dehydroacyl-CoA + NADPH + H+ (mechanism: anti addition via 2Si, 2Re attack on cis double bond)
Substrates and products: cis-2-octenoyl-CoA + NADPH + H+ -> octanoyl-CoA + NADP+ (stereochemistry)
Cofactors: NADPH

Mizugaki, M.; Unuma, T.; Yamanaka, H. Studies on the metabolism of unsaturated fatty acids. II. Separation and general properties of reduced nicotinamide adenine dinucleotide phosphate dependent cis-2-enoyl-coenzyme A reductase from Escherichia coli K-12 (1979), Chem. Pharm. Bull., 27, 2334-2337.
Organisms: Escherichia coli
Substrates and products: cis-2-decenoyl-CoA + NADPH + H+ -> decanoyl-CoA + NADP+ (no reduction of cis-3-enoyl substrates); cis-2-dodecenoyl-CoA + NADPH + H+ -> dodecanoyl-CoA + NADP+; cis-2-octenoyl-CoA + NADPH + H+ -> octanoyl-CoA + NADP+
Cofactors: NADPH
Inhibitors (-): iodoacetic acid (1 mM, 34% inhibition); p-hydroxymercuribenzoate (1 mM, 77% inhibition)
KM: 0.02 mM for cis-2-octenoyl-CoA
Specific activity: 0.0005 µmol/min/mg
Thermal stability: 45 °C (no loss of activity after 30 min); 55 °C (10 min, inactivation)
Storage: -20°C, ammonium sulfate precipitate

Mizugaki, M.; Ito, Y.; Hoshino, T.; Shiraishi, t.; Yamanaka, H. Studies on the metabolism of unsaturated fatty acids. V. Isomerization of thiol esters of cis-2-alkenoic acids during their preparation and alkaline hydrolysis (1982), Chem. Pharm. Bull., 30, 206-213.
Organisms: Escherichia coli
Substrates and products: cis-2-octenoyl-CoA + NADPH + H+ -> octanoyl-CoA + NADP+